Metesind glucuronate (USAN)
KEGG drug D04964

Properties
  Formula: C23H24N4O3S. C6H10O7
  Exact mass: 630.1996
  Mol weight: 630.6661

Efficacy
  Antineoplastic, Antimetabolite

Targets
  TYMS

Pathways of the targets
  Pyrimidine metabolism (hsa00240)
  One carbon pool by folate (hsa00670)

Classification
  Target-based classification of drugs > Enzymes > Transferases (EC2) > Methyltransferases > TYMS

Comment
  specific thymidylate synthase inhibitor

Cross-references
  CAS: 157182-23-5
  PubChem: 47206700
  LigandBox: D04964
  NIKKAJI: J594.485F
